Metabolic Control of Smoldering Neuroinflammation
Metabolic Control of Smoldering Neuroinflammation. Luca Peruzzotti-Jametti, et al. Front Immunol. 2021;12:705920. PMC8262770, F2

Lipid metabolism in microglia under homeostatic and inflammatory conditions. In microglia, CD36 and TREM2 play a key role in the response to extracellular lipids. CD36 promotes lipid-responsive signalling pathways (like the PPARγ and LXR pathways), which in turn increase FAO and further upregulate Cd36. TREM2 activation (via ligands such as ApoE) results in the suppression of homeostatic microglial genes (P2ry12, Tmem119, and Cx3cr1), the activation of mTOR signalling, and the upregulation of lipid processing genes (such as Apoe, Lpl, and Fabp5). Despite mTOR increasing both FAS (through the cleavage and activation of SREBP-1) and glycolysis (which are canonically associated with a pro-inflammatory activation of myeloid cells), it appears that the role of TREM2 is to support correct lipid metabolism. In fact,TREM2 deficient microglia show the formation of intracellular cholesterol crystals that activate the inflammasome pathway. On the contrary, the downstream gene Fabp5 seems to play a key role in determining the pro-inflammatory activation of myeloid cells, possibly via inhibition of PPARγ signalling and FAO. In pro-inflammatory microglia, a broken TCA cycle is coupled with an upregulated mitochondrial CIC, which increases citrate export from the mitochondria to the cytosol, where it is converted into acetyl-CoA for FAS by ACLY. The resultant increase in FAS supports the expansion of the ER and Golgi, and the increased production of pro-inflammatory cytokines. Green arrows = homeostatic effects. Red arrows = pro-inflammatory effects. PPARγ, peroxisome proliferator-activated receptor γ; LXR, liver X receptor; FAO, fatty acid oxidation; mTOR, mechanistic target of rapamycin; FAS, fatty acid synthesis; ACLY, ATP citrate lyase; CIC, citrate carrier; TCA, tricarboxylic acid cycle; SREBP-1, Sterol regulatory element binding protein 1; TYROBP, TYRO protein tyrosine kinase-binding protein; TREM2, Triggering receptor expressed on myeloid cells 2; Lpl, Lipoprotein Lipase; P2ry12, Purinergic Receptor P2Y12; Tmem119, Transmembrane Protein 119, Cx3Cr, C-X3-C Motif Chemokine Receptor 1.

Possible Homo sapiens genes, matched automatically to the figure's text: CD36, TREM2, APOE, TYROBP, MTOR, FABP5, LPL, P2RY12, TMEM119, CX3CR1, CIC, ACLY
Possible Mus musculus genes, matched automatically to the figure's text: Cd36, Trem2, Apoe, Tyrobp, Mtor, Fabp5, Lpl, Lp1, P2ry12, Tmem119, Cx3cr1, Cic, Acly
